# beat-Vc
Organism: Drosophila melanogaster

Ligands in cell-cell communication lists:
side-VI: listed by FlyPhoneDB2; high rank; annotation